Organism: Mannheimia succiniciproducens (strain KCTC 0769BP / MBEL55E)

Member: Uronate isomerase, gene uxaC (MS0544), UniProt Q65V59, EC 5.3.1.12
  D-glucuronate = D-fructuronate [RHEA:13049]
  aldehydo-D-galacturonate = keto-D-tagaturonate [RHEA:27702]
  Evidence for the pathway: by sequence model
Member: Mannonate dehydratase, gene uxuA (MS0537), UniProt Q65V66, EC 4.2.1.8
  D-mannonate = 2-dehydro-3-deoxy-D-gluconate + H2O [RHEA:20097]
  Cofactors: Fe(2+), Mn(2+)
  Function: Catalyzes the dehydration of D-mannonate.
  Evidence for the pathway: by sequence model

Pathway: pentose and glucuronate interconversion (carbohydrate metabolism) in Mannheimia succiniciproducens (strain KCTC 0769BP / MBEL55E).
